leukotriene E4(1-) (Homo sapiens): relations recorded in Recon X
These relations were computed from reaction records, so a cited paper may support only one of the underlying steps.

leukotriene E4(1-) is produced from 20-oxoleukotriene E4 [PMID 12054595]; coenzyme A(4-) [PMID 9526099, 9755286, 9870464, 10833489]; leukotriene D4 [PMID 3001504, 11160764]; leukotriene F4 [PMID 12729612].
leukotriene E4(1-) is used to produce 20-oxoleukotriene E4 [PMID 12054595]; coenzyme A(4-) [PMID 9526099, 9755286, 9870464, 10833489]; leukotriene D4 [PMID 3001504, 11160764]; leukotriene F4 [PMID 12729612].
leukotriene E4(1-) reacts with L-glutamate(1-) [PMID 12729612]; acetyl-CoA(4-) [PMID 9526099, 9755286, 9870464, 10833489]; glycine [PMID 3001504, 11160764].